Pathway figure: Proposed mechanisms by which pinocembrin suppresses TGFB1-induced epithelial-mesenchymal transition and metastasis in human Y-79 cells
Paper: Pinocembrin suppresses TGF-β1-induced epithelial-mesenchymal transition and metastasis of human Y-79 retinoblastoma cells through inactivating αvβ3 integrin/FAK/p38α signaling pathway. Kun-Shiang Chen, et al. Cell Biosci. 2014;4:41-41. PMC4422197, F7

Caption: Proposed mechanisms by which pinocembrin suppresses TGF-β1-induced epithelial-mesenchymal transition and metastasis in human Y-79 cells. Pinocembrin inhibits TGF-β1-acted through avβ3 integrin receptor to activate FAK and p38α, leading to the phosphorylation of IκBα, activation of NF-κB (p50 and p65), nuclear translocation, NF-κB binding to MMP-2/MMP-9 promoter binding sites, initiation of MMP-2/MMP-9 gene expressions, and contributing to the inhibition of cell EMT and metastasis.
